Pathway figure: The underlying mechanisms of zeaxanthin’s effects on signaling pathways and the induction of apoptosis in human gastric cancer cells
Paper: Zeaxanthin Induces Apoptosis via ROS-Regulated MAPK and AKT Signaling Pathway in Human Gastric Cancer Cells. Ya-Nan Sheng, et al. Onco Targets Ther. 2020;13:10995-11006. PMC7605660, F7
Automatic matches of the figure's words to Homo sapiens gene names (unchecked): ROS1, STAT3, BAD, CCNB1, CDK1, CDK2, PARP1

Caption: Schematic illustration of the underlying mechanisms of zeaxanthin’s effects on signaling pathways and the induction of apoptosis in human gastric cancer cells. The mechanism of zeaxanthin anti-cancer activity as related to the MAPK, AKT, STAT3, and NF-κB signaling pathways.
